Curated chemical-gene interactions, Comparative Toxicogenomics Database
Organism: Mesocricetus auratus

The compound results in decreased activity of protein:
- NAT2 (PMID 16003948)

Compound: dihydrofolate (MeSH C010920)
